R 115866
Poeciliopsis lucida, Comparative Toxicogenomics Database, MeSH C406527

Effects on cell and tissue processes:
- R 115866 affects cellular response to chemical stimulus, in Hepatocytes, Cell Line, Tumor, Intracellular Space (PMID 35608517)
- [R 115866 affects cellular response to chemical stimulus] which results in decreased metabolism of Isotretinoin analog, in Hepatocytes, Cell Line, Tumor, Intracellular Space (PMID 35608517)
- [[R 115866 affects cellular response to chemical stimulus] which results in decreased metabolism of Isotretinoin analog] which results in increased abundance of Isotretinoin analog, in Hepatocytes, Cell Line, Tumor, Intracellular Space (PMID 35608517)
- [R 115866 affects cellular response to chemical stimulus] which results in increased abundance of Isotretinoin analog, in Hepatocytes, Cell Line, Tumor, Intracellular Space (PMID 35608517)
